A microbial biotransformation rule
Fatty acid (n) w C2-C3 double bond -> Fatty acid (n-2)
Fatty acid (n) w C3 -OH -> Fatty acid (n-2)
Fatty acid (n) w C3 -keto -> Fatty acid (n-2)
Aerobic Likelihood: Likely
EAWAG-BBD Reaction(s):
- 3,4-Dehydroadipyl-CoA (CC(C)(COP([O-])(=O)OP([O-])(=O)OCC1OC(C(O)C1OP([O-])([O-])=O)n1cnc2c(N)ncnc12)C(O)C(=O)NCCC(=O)NCCSC(=O)C\C=C/CC([O-])=O) => Succinyl-CoA (CC(C)(COP(O)(=O)OP(O)(=O)OCC1OC(C(O)C1OP(O)(O)=O)n1cnc2c(N)ncnc12)C(O)C(=O)NCCC(=O)NCCSC(=O)CCC([O-])=O) + Acetyl-CoA (CC(=O)SCCNC(=O)CCNC(=O)C(O)C(C)(C)COP(O)(=O)OP(O)(=O)OCC1OC(C(O)C1OP(O)(O)=O)n1cnc2c(N)ncnc12); catalysed by no enzyme named; rule bt0021: 1-Oxo 2- or 3-ene derivative to 1-Oxo-3-hydroxy derivative; reference: Rather LJ, Knapp B, Haehnel W, Fuchs G. J Biol Chem (2010) 285(27): 20615-24.
- 3-(2-Hydroxyphenyl)propionate (Oc1ccccc1CCC([O-])=O) => Salicylate (Oc1ccccc1C([O-])=O); catalysed by no enzyme named; reference: Casellas M, Grifoll M, Bayona JM, Solanas AM. Appl Environ Microbiol (1997) 63(3): 819-26.
- 3-(4-Hydroxyphenyl)propionate (Oc1ccc(CCC([O-])=O)cc1) => 4-Hydroxybenzoate (Oc1ccc(cc1)C([O-])=O); catalysed by no enzyme named; reference: Campos-Garcia J, Esteve A, Vazquez-Duhalt R, Ramos JL, Soberon-Chavez G. Appl Environ Microbiol (1999) 65(8): 3730-4.
Comments:
This rule handles beta oxidation, and includes addition of CoA to the fatty acid derivate, formation of a double bond between C2 and C3 (bt0341), hydration of this double bond to add -OH on C3 (bt0335), oxidation of this -OH to a keto group (bt0336), thiolytic cleavage of the acetate group (bt0161 and bt0338), and release of the CoA moiety. The rule handles microbial variant beta oxidation with methyl on C2, and beta oxidation intermediates, such as appropriate compounds with a double bond at C2-C3, -OH on C3, or keto on C3. The rule also handles the variant beta-oxidation of a compound with a cis-C2-C3 double bond seen in the alpha-pinene pathway (Griffith et al., 1987) and the cyclic variant seen in the limonene pathway (van der Werf et al., 1999), but not other intermediates in these two variants. The rule will NOT handle compounds containing oxygen on C4.
Enzymes whose known reactions match this rule in silico (enviLink):  (EC 2.3.1.-); acetyl-CoA C-acyltransferase (EC 2.3.1.16); acetoacetyl-CoA thiolase (EC 2.3.1.9).

Rule bt0337: Fatty acid (n) -> Fatty acid (n-2).